KIF5A
Organism: Homo sapiens
Identifier: Q12840
Protein name: Kinesin heavy chain isoform 5A

Regulation collected from pathway and interaction resources:
Binding partners, no direction known: DTNB [HPRD, Lit-BM-17; PMID 14600269]; ITSN1 [HINT, HPRD, SPIKE; PMID 35914814, 16169070]; KIF5B [HINT, HPRD; PMID 10964943, 35271311]; MAP4K4 [SPIKE; PMID 20936779]; RAPGEF2 [SPIKE; PMID 20936779]; TP53BP2 [HPRD, SPIKE; PMID 16169070, 16713569]; TRAK1 [HINT, IntAct; PMID 24161670, 33961781]

Intercellular roles and location: intracellular